Tetracycline
Homo sapiens, Comparative Toxicogenomics Database, MeSH D013752

Tetracycline results in decreased expression of mRNA:
- CLDN10, CLDN11, CLDN15, CLDN2, CLDN6, CLDN8, GJA8, GJD2, ITGA3, ITGAL, ITGAM, NOTCH3, NOTCH4 (PMID 28882639)
- AP1S1, TAGLN (PMID 17175557)
- EHHADH, MTTP (PMID 27089845)

Tetracycline results in increased expression of mRNA:
- ASNS, DEPP1, FNDC4, INHBE, NUPR1, SERPINA3, WIPI1 (PMID 17175557)
- IGFBP1, SREBF1 (PMID 27089845)
- ACE2 (PMID 32808185)
- CYP3A4 (PMID 18505790)
- ITGA5 (PMID 28882639)

Tetracycline results in decreased activity of protein:
- GSTM3, GSTP1 (PMID 11807801)
- MMP3 (PMID 17267227)

Tetracycline analog results in decreased activity of protein:
- MMP13, MMP2, MMP8 (PMID 17267227)

Tetracycline results in decreased phosphorylation of protein:
- MAPK1, MAPK3 (PMID 25745068)

Tetracycline results in increased expression of protein:
- DGAT2 (PMID 25745068)

Tetracycline binds to protein:
- PRNP (PMID 10903871)

Tetracycline results in decreased expression of protein:
- TOP2A (PMID 23293027)

Interactions in context:
- ABCC4 protein results in increased transport of Tetracycline (PMID 17939016)
- [Tetracycline results in increased expression of CD36 protein] which results in increased uptake of Fatty Acids (PMID 25745068)
- Tetracycline results in increased expression of and results in increased activity of CYP3A4 protein (PMID 18505790)
- Tetracycline promotes the reaction [DGAT2 protein results in increased chemical synthesis of Triglycerides] (PMID 25745068)
- Tetracycline inhibits the reaction [GSTP1 protein affects the metabolism of and results in decreased activity of Ethacrynic Acid] (PMID 11807801)
- Tetracycline analog inhibits the reaction [IL1B protein results in increased expression of MMP13 mRNA] (PMID 17267227)
- Tetracycline inhibits the reaction [IL1B protein results in increased expression of MMP13 mRNA] (PMID 17267227)
- Tetracycline inhibits the reaction [IL1B protein results in increased expression of MMP3 mRNA] (PMID 17267227)
- Tetracycline inhibits the reaction [PRNP protein binds to PRNP protein] (PMID 10903871)
- SLC22A6 protein results in increased export of Tetracycline (PMID 11855680)
- SLC22A6 protein results in increased uptake of Tetracycline (PMID 11855680)
- Tetracycline inhibits the reaction [SLC22A6 protein results in increased uptake of Anions] (PMID 11855680)
- Acetaminophen inhibits the reaction [SLC22A7 protein results in increased transport of Tetracycline] (PMID 15901346)
- Bumetanide inhibits the reaction [SLC22A7 protein results in increased transport of Tetracycline] (PMID 15901346)
- Chloramphenicol inhibits the reaction [SLC22A7 protein results in increased transport of Tetracycline] (PMID 15901346)
- Diclofenac inhibits the reaction [SLC22A7 protein results in increased transport of Tetracycline] (PMID 15901346)
- Erythromycin inhibits the reaction [SLC22A7 protein results in increased transport of Tetracycline] (PMID 15901346)
- Furosemide inhibits the reaction [SLC22A7 protein results in increased transport of Tetracycline] (PMID 15901346)
- Ibuprofen inhibits the reaction [SLC22A7 protein results in increased transport of Tetracycline] (PMID 15901346)
- Indomethacin inhibits the reaction [SLC22A7 protein results in increased transport of Tetracycline] (PMID 15901346)
- SLC22A7 protein results in increased transport of Tetracycline (PMID 15901346)
- SLC22A7 protein results in increased uptake of Tetracycline (PMID 11855680)
- Tetracycline inhibits the reaction [SLC22A7 protein results in increased uptake of Anions] (PMID 11855680)
- SLC22A8 protein results in increased uptake of Tetracycline (PMID 11855680)
- SLC22A9 protein results in increased export of Tetracycline (PMID 11855680)
- SLC22A9 protein results in increased uptake of Tetracycline (PMID 11855680)
- Tetracycline inhibits the reaction [SLC22A9 protein results in increased uptake of Anions] (PMID 11855680)

Effects on cell and tissue processes:
- Tetracycline results in increased apoptotic process, in Liver, Cell Line (PMID 37046073)
- Tetracycline results in increased detection of oxidative stress, in Liver, Cell Line (PMID 37046073)
- [Tetracycline results in increased detection of oxidative stress] which results in increased abundance of Reactive Oxygen Species, in Liver, Cell Line (PMID 37046073)
- Tetracycline results in decreased intestinal epithelial cell migration, in Intestine, Large, Epithelial Cells, Cell Line, Tumor (PMID 28882639)
- Tetracycline results in increased lipid biosynthetic process, in Hepatocytes, Cell Line, Tumor (PMID 27089845)
- Tetracycline results in increased lipid biosynthetic process, in Hep G2 Cells (PMID 27089845)
- Tetracycline results in increased lipid droplet formation, in Liver, Cell Line (PMID 37046073)
- [Tetracycline co-treated with Cyclic AMP co-treated with GDNF protein] results in increased neuron differentiation, in Embryonic Structures, Mesencephalon, Cell Line, Transformed (PMID 26647301)
- Tetracycline results in increased positive regulation of fatty acid transport, in Hep G2 Cells (PMID 25745068)
- Tetracycline results in decreased positive regulation of intestinal epithelial structure maintenance, in Intestine, Large, Epithelial Cells, Cell Line, Tumor (PMID 28882639)
- Tetracycline results in increased reactive oxygen species biosynthetic process, in Hepatocytes, Cell Line, Tumor (PMID 27089845)
- Tetracycline affects regulation of mitochondrial membrane potential, in Hepatocytes, Cell Line, Tumor (PMID 27089845)
- Tetracycline affects regulation of mitochondrial membrane potential, in Liver, Cell Line, Mitochondria (PMID 37046073)
